MNXR191333: epi-isozizaene 5-monooxygenase

Reaction: 2 a reduced ferredoxin [iron-sulfur] cluster (MNXM169) + 2 H(+) (MNXM1) + (5R)-albaflavenol (MNXM733100) + O2 (MNXM735438) = 2 an oxidized ferredoxin [iron-sulfur] cluster (MNXM178) + albaflavenone (MNXM732082) + 2 H2O (WATER)
Mass and charge balanced.

The same reaction in each source database:
- MetaCyc RXN-9353 (epi-isozizaene 5-monooxygenase; (+)-epi-isozizaene,NADPH:oxygen oxidoreductase (5-hydroxylating); CYP170A1): (5R)-albaflavenol + dioxygen + 2 a reduced ferredoxin [iron-sulfur] cluster + 2 H+ => albaflavenone + 2 H2O + 2 an oxidized ferredoxin [iron-sulfur] cluster
